EC 3.2.2.21: DNA-3-methyladenine glycosylase II (BRENDA) (part 2 of 2)
Reaction: hydrolysis of alkylated DNA, releasing 3-methyladenine, 3-methylguanine, 7-methylguanine and 7-methyladenine

Connor, E.E.; Wilson, J.J.; Wyatt, M.D. Effects of substrate specificity on initiating the base excision repair of N-methylpurines by variant human 3-methyladenine DNA glycosylases (2005), Chem. Res. Toxicol., 18, 87-94.
Organisms: Homo sapiens
Substrates and products: alkylated DNA + H2O -> 3-methyladenine + 7-methylguanine + ? (product: ratio of 3-methyladenine/7-methylguanine is 29:1 for wild-type enzyme, 24:1 for mutant enzyme N169S and 26:1 for mutant enzyme N169A, no production of 7-methylguanine is detected with mutant enzyme N169D)
Variants: N169A (ratio of 3-methyladenine/7-methylguanine is 29:1 for wild-type enzyme and 26:1 for mutant enzyme N169A, 30fold lower activity than wild-type enzyme. Expression of the N169A in Saccharomyces cerevisiae during methyl methanesulfonate exposure results in greater sensitivity, greater mutation induction following exposure to methyl methanesulfonate and more strand breaks in vivo); N169D (ratio of 3-methyladenine/7-methylguanine is 29:1 for wild-type enzyme, 100fold lower production of 3-methyladeine and no production of 7-methylguanine is detected with mutant enzyme N169D. When expressed in Saccharomyces cerevisiae, the N169D variant provides better protection against methyl methanesulfonate toxicity than wild-type enzyme. Fewer strand breaks in vivo are seen in the presence of the N169D variant following exposure to methyl methanesulfonate); N169S (ratio of 3-methyladenine/7-methylguanine is 29:1 for wild-type enzyme and 24:1 for mutant enzyme N169S, 30fold lower activity than wild-type enzyme. Expression of the N169S in Saccharomyces cerevisiae during methyl methanesulfonate exposure results in greater sensitivity, greater mutation induction following exposure to methyl methanesulfonate and more strand breaks in vivo)
Crystal structure: expression in Saccharomyces cerevisiae
Names used: AAG; ANPG; MPG

Guliaev, A.B.; Singer, B.; Hang, B. Chloroethylnitrosourea-derived ethano cytosine and adenine adducts are substrates for Escherichia coli glycosylases excising analogous etheno adducts (2004), DNA Repair, 3, 1311-1321.
Organisms: Escherichia coli
Substrates and products: synthetic oligosaccharide + H2O -> ? (synthetic oligosaccharide containing a single ethano or etheno adduct (3,N4-ethanocytosine, 1,N6-ethanoadenine, 3,N4-ethenocytosine or 1,N6-ethenoadenine), 20fold lower excision activity towards 3,N4-ethanocytosine and 1,N6-ethanoadenine than that towards their structurally analogous 3,N4-ethenocytosine or 1,N6-ethenoadenine. The enzyme is capable of excising the ethano base paired with any of the four natural bases)
Names used: 3-methyladenine DNA glycosylase II; AlkA

O'Brien, P.J.; Ellenberger, T. The Escherichia coli 3-methyladenine DNA glycosylase AlkA has a remarkably versatile active site (2004), J. Biol. Chem., 279, 26876-26884.
Organisms: Escherichia coli
Natural substrates and products: the enzyme is induced in response to DNA alkylation, and it protects cells from alkylated nucleobases by catalyzing their excision
Substrates and products: alkylated DNA + H2O -> 3-methyladenine + 3-methylguanine + 7-methylguanine + 7-methyladenine + ? (AlkA has significant glycosylase activity towards each of the normal bases in DNA. AlkA binds nonspecifically to DNA and neither mismatches nor 7-methylguanine lesions are specifically recognized in the ground state)
Names used: 3-methyladenine DNA glycosylase II; AlkA

Alseth, I.; Rognes, T.; Lindback, T.; Solberg, I.; Robertsen, K.; Kristiansen, K.I.; Mainieri, D.; Lillehagen, L.; Kolsto, A.B.; Bjoras, M. A new protein superfamily includes two novel 3-methyladenine DNA glycosylases from Bacillus cereus, AlkC and AlkD (2006), Mol. Microbiol., 59, 1602-1609.
Organisms: Bacillus cereus
Natural substrates and products: AlkD is involved exclusively in the repair of alkylation damage
Substrates and products: alkylated DNA + H2O -> 3-methyladenine + 7-methylguanine + 3-methylguanine (AlkD has high activity towards 7-methylguanine but removes 3-methylguanine more slowly as compared with Escherichia coli AlkA); no detectable affinity for hypoxanthine, 1,N6-ethenoadenine, 8-oxoguanine and 5-formyluracil
Subunits: x * 25000, AlkD, SDS-PAGE
Molecular weight: 25000 Da (x * 25000, AlkD, SDS-PAGE)
Cloning: expression in Escherichia coli BL21, AlkD
Names used: AlkD

Alseth, I.; Osman, F.; Korvald, H.; Tsaneva, I.; Whitby, M.C.; Seeberg, E.; Bjoras, M. Biochemical characterization and DNA repair pathway interactions of Mag1-mediated base excision repair in Schizosaccharomyces pombe (2005), Nucleic Acids Res., 33, 1123-1131.
Organisms: Schizosaccharomyces pombe
Substrates and products: alkylated DNA + H2O -> ? (the efficiency of 3-methyladenine and 3-methylguanine removal was 510 times slower for Mag1 than for Escherichia coli AlkA whereas the rate of 7-methylguanine removal is similar to the two enzymes); no significant activity is found towards deamination products, ethenoadducts or oxidation products
Names used: Mag1 protein

Leiros, I.; Nabong, M.P.; Gr?svik, K.; Ringvoll, J.; Haugland, G.T.; Uldal, L.; Reite, K.; Olsbu, I.K.; Knaevelsrud, I.; Moe, E.; Andersen, O.A.; Birkeland, N.K.; Ruoff, P.; Klungland, A.; Bjelland, S. Structural basis for enzymatic excision of N1-methyladenine and N3-methylcytosine from DNA (2007), EMBO J., 26, 2206-2217.
Organisms: Archaeoglobus fulgidus
Substrates and products: alkylated DNA + H2O -> 3-methyladenine + N3-methylcytosine + 1,N6-ethenoadenine + DNA (product: excision of N3-methylcytosine is about twice as fast as excision of 3-methyladenine, and the rate for 1,N6-ethenoadenine is further 5-10 times higher)
Crystal structure: at 1.8 A resolution. Structure contains two sodium ions in octahedral coordination

Harrison, J.F.; Rinne, M.L.; Kelley, M.R.; Druzhyna, N.M.; Wilson, G.L.; Ledoux, S.P. Altering DNA base excision repair: use of nuclear and mitochondrial-targeted N-methylpurine DNA glycosylase to sensitize astroglia to chemotherapeutic agents (2007), Glia, 55, 1416-1425.
Organisms: Rattus norvegicus
Variants: recombinant expression of enzyme and targeting to mitochondria or nucleus of primary astrocytes. Increasing enzyme activity significantly increases base excision repair kinetics in both the mitochondria and nuclei. Increased nuclear enzyme activity results in cell death in astrocyte cultures treated with methylnitrososurea
Cloning: expression by adenoviral system and targeting of enzyme to mitochondria or nucleus of primary astrocytes
Application: medicine (recombinant expression of enzyme and targeting to mitochondria or nucleus of primary astrocytes. Increasing enzyme activity significantly increases base excision repair kinetics in both the mitochondria and nuclei. Increased nuclear enzyme activity results in cell death in astrocyte cultures treated with methylnitrososurea)

Adhikari, S.; Toretsky, J.A.; Yuan, L.; Roy, R. Magnesium, essential for base excision repair enzymes, inhibits substrate binding of N-methylpurine-DNA glycosylase (2006), J. Biol. Chem., 281, 29525-29532.
Organisms: Mus musculus
Protein: recombinant enzyme
Substrates and products: duplex oligonucleotide substrate containing ethenoadenine and hypoxanthine + H2O -> ethenoadenine + hypoxanthine + oligonucleotide
Metals and ions: Mg2+ (at low concentration, Mg2+ stimulates enzyme activity with substrate hypoxanthine, but not with ethenoadenine. At high concentrations, inhibitory)
Inhibitors (-): Mg2+ (significant inhibition depending on its concentration, but independent of substrate type. Mg2+ at high but physiologic concentrations decreases the amount of active enzyme. Inhibition affects the Km value, but not Vmax, and is due to inhibition in substrate binding and can be reversed by EDTA. At low concentration, Mg2+ stimulates enzyme activity with substrate hypoxanthine, but not with ethenoadenine)
KM: 0.0000354 mM for duplex oligonucleotide substrate containing ethenoadenine and hypoxanthine (37°C, pH 7.9); 0.0000448 mM for duplex oligonucleotide substrate containing ethenoadenine and hypoxanthine (37°C, pH 7.9, presence of 250 mM Mg2+); 0.0000548 mM for duplex oligonucleotide substrate containing ethenoadenine and hypoxanthine (37°C, pH 7.9, presence of 500 mM Mg2+)

Wang, P.; Guliaev, A.B.; Hang, B. Metal inhibition of human N-methylpurine-DNA glycosylase activity in base excision repair (2006), Toxicol. Lett., 166, 237-247.
Organisms: Homo sapiens
Protein: MPG (P29372)
Substrates and products: duplex oligonucleotide substrate containing ethenoadenine + H2O -> ethenoadenine + oligonucleotide
Metals and ions: Cd2+ (inhibitory above 0.05 mM. Reduced catalytic activity in presence of Zn2+ is not due to altered binding of substrate); Ni2+ (inhibitory above 0.05 mM, but to lesser extent than Cd2+ or Zn2+. Reduced catalytic activity in presence of Zn2+ is not due to altered binding of substrate); Zn2+ (enzyme active site has a potential binding site for Zn2+. Reduced catalytic activity in presence of Zn2+ is not due to altered binding of substrate)
Renaturation: inhibition by Cd2+, Ni2+, or Zn2+ can be reversed by EDTA

Rubinson, E.H.; Metz, A.H.; OQuin, J.; Eichman, B.F. A new protein architecture for processing alkylation damaged DNA: the crystal structure of DNA glycosylase AlkD (2008), J. Mol. Biol., 381, 13-23.
Organisms: Bacillus cereus
Protein: strain ATCC 14579
Substrates and products: alkylated DNA + H2O -> 3-methyladenine + 7-methylguanine + DNA; AlkD does not excise 1,N6-ethenoadenine
Variants: D113N (the mutation results in a 100fold decrease in the single-turnover rate of 7-methylguanine excision relative to the wild type enzyme); R148A (the mutation results in a 100fold decrease in the single-turnover rate of 7-methylguanine excision relative to the wild type enzyme)
Crystal structure: sitting drop vapour diffusion method, with 85 mM HEPES (pH 7.5), 15% (w/v) PEG 4000, and 17% (v/v) glycerol, at 21°C
Cloning: expressed in Escherichia coli HMS174 cells
Purification: Ni-NTA column chromatography, heparin affinity column chromatography, and gel filtration
Names used: AlkD; DNA glycosylase

Adhikari, S.; Manthena, P.V.; Uren, A.; Roy, R. Expression, purification and characterization of codon-optimized human N-methylpurine-DNA glycosylase from Escherichia coli (2008), Protein Expr. Purif., 58, 257-262.
Organisms: Homo sapiens
Substrates and products: alkylated DNA + H2O -> 3-methyladenine + 7-methylguanine + hypoxanthine + DNA
Metals and ions: K+ (optimal activity at pH 7.5 and 100 mM KCl)
KM: 0.0000053 mM for hypoxanthine (at 37°C)
kcat: 0.0033 s-1 for hypoxanthine (at 37°C)
Specific activity: the crude extract shows a specific activity of 80 IU/mg, the 125fold purified enzyme displays a specific activity of 10000 IU/mg, one international unit (IU) is defined as the activity, which cleaves 50% of 0.5 pmole of double stranded DNA oligo substrate containing a hypoxanthine lesion in 10 min at 37°C
Molecular weight: 33000 Da (SDS-PAGE)
pH optimum: 7.5
pI: 9.65 (isoelectric focusing)
Thermal stability: 50 °C (the purified full-length MPG is stable at high temperature, at 50 °C 30 min of incubation inactivate the protein by 30%)
Cloning: expressed in Escherichia coli BL21(DE3) cells
Purification: SP Sepharose column chromatography
Names used: MPG; N-methylpurine-DNA glycosylase

Zhao, B.; OBrien, P.J. Kinetic mechanism for the excision of hypoxanthine by Escherichia coli AlkA and evidence for binding to DNA ends (2011), Biochemistry, 50, 4350-4359.
Organisms: Escherichia coli
Substrates and products: duplex oligonucleotide substrate containing ethenoadenine and hypoxanthine + H2O -> ethenoadenine + hypoxanthine + oligonucleotide; the enzyme binds preferentially DNA ends, more tightly than hypoxanthine lesions, exhibits significant product inhibition under multiple-turnover conditions, and binds approximately 10fold more tightly to an abasic site than to a hypoxanthine lesion site
Inhibitors (-): abasic-containing DNA (potent inhibitor)
KM: 0.042 mM for duplex oligonucleotide substrate containing ethenoadenine and hypoxanthine (at 37°C, in 50 mM Na-MES buffer (pH 6.1))
kcat: 0.00125 s-1 for duplex oligonucleotide substrate containing ethenoadenine and hypoxanthine (at 37°C, in 50 mM Na-MES buffer (pH 6.1))
kcat/KM: 30 mM-1 s-1 for duplex oligonucleotide substrate containing ethenoadenine and hypoxanthine (at 37°C, in 50 mM Na-MES buffer (pH 6.1))
pH optimum: 6.1
Cloning: expressed in Escherichia coli
Names used: 3-methyladenine DNA glycosylase II; AlkA

Bowman, B.R.; Lee, S.; Wang, S.; Verdine, G.L. Structure of Escherichia coli AlkA in complex with undamaged DNA (2010), J. Biol. Chem., 285, 35783-35791.
Organisms: Escherichia coli
Protein: alkA (P04395)
Substrates and products: alkylated DNA + H2O -> 3-methyl-2'-deoxyadenosine + 3-deaza-3-methyl-2'-deoxyadenosine + DNA (the sequences of the oligos used in the assay are 5'-CGATAGCATCCTYCCTTCTCTCCAT-3', where Y is the location of the lesion base, and 5'-ATGGAGAGAAGGZAGGATGCTATCG-3' for the complementary strand, where Z is the base opposite the lesion); alkylated DNA + H2O -> 3-methyladenine + 7-methylguanine + O2-methylthymine + O2-methylcytosine + 1,N6-ethenoadenine + hypoxanthine + DNA; the enzyme has little activity on correctly base-paired adenine. N3-deazaadenine is not substantially cleaved opposite cytosine or thymidine
Inhibitors (-): 2'-deoxy-2'-fluoro-7-methylguanosine
Crystal structure: AlkA in complex with undamaged DNA, sitting drop vapor diffusion method, using 25-29% (w/v) polyethylene glycol 3350, 100 mM bis-Tris, pH 6.0-6.6, 200 mM Li2S04, and 3% (w/v) 6-aminocaproic acid, at 25°C
Purification: Mono Q column chromatography
Names used: AlkA

Moe, E.; Hall, D.R.; Leiros, I.; Monsen, V.T.; Timmins, J.; McSweeney, S. Structure-function studies of an unusual 3-methyladenine DNA glycosylase II (AlkA) from Deinococcus radiodurans (2012), Acta Crystallogr. Sect. D, 68, 703-712.
Organisms: Deinococcus radiodurans
Protein: DR_2584 (Q9RRB0)
Natural substrates and products: alkylated DNA + H2O -> 3-methyladenine + 7-methylguanine + DNA; the enzyme isoform AlkA2 possesses no activity towards 1,N6-ethenoadenine and hypoxanthine in alkylated DNA
Crystal structure: isoform AlkA2, hanging drop vapor diffusion method, using 1 M LiCl2, 0.1 M MES pH 6.0, 10% (w/v) PEG 6000
Cloning: expressed in Escherichia coli BL21(DE3) Codon Plus cells
Purification: nickel-loaded HisTrap column chromatography
Names used: 3-methyladenine DANN glycosylase II; AlkA1 (isoform); AlkA2 (isoform)

Admiraal, S.; O'Brien, P. DNA-N-glycosylases process novel O-glycosidic sites in DNA (2013), Biochemistry, 52, 4066-4074.
Organisms: Escherichia coli
Protein: alkA (P04395)
Natural substrates and products: alkylated DNA + H2O -> 3-methyladenine + ?
Substrates and products: 1,2-propanediol-DNA + H2O -> ?; 1,3-propanediol-DNA + H2O -> ?; ethanol-DNA + H2O -> ? (best substrate); ethylene glycol-DNA + H2O -> ?; glycerol-DNA + H2O -> ?; methanol-DNA + H2O -> ?; the enzyme is able to hydrolyze O-glycosidic bonds in addition to N-glycosyl bonds; propanol-DNA + H2O -> ?
Variants: D238N (inactive)
Cloning: expressed in Escherichia coli BL21(DE3) cells
Purification: Ni-NTA column chromatography and Source S cation exchange column chromatography
Names used: 3-methyladenine DANN glycosylase II; AlkA

Michelson, A.Z.; Chen, M.; Wang, K.; Lee, J.K. Gas-phase studies of purine 3-methyladenine DNA glycosylase II (AlkA) substrates (2012), J. Am. Chem. Soc., 134, 9622-9633.
Organisms: Escherichia coli
Protein: alkA (P04395)
Natural substrates and products: alkylated DNA + H2O -> 7-methyladenine + 7-methylguanine + 3-methyladenine + 3-methylguanine + purine + 6-chloropurine + xanthine + DNA (product: 7-methylguanine is cleaved the most quickly)
Names used: 3-methyladenine DANN glycosylase II; AlkA

Admiraal, S.J.; O'Brien, P.J. Base excision repair enzymes protect abasic sites in duplex DNA from interstrand cross-links (2015), Biochemistry, 54, 1849-1857 .
Organisms: Escherichia coli, Homo sapiens
Protein: MPG (P29372) [Homo sapiens]
Function: physiological function (alkyladenine DNA glycosylase protects an abasic site on one strand of a DNA duplex from cross-linking with an amine on the opposing strand by binding tightly to the abasic site and sequestering it) [Escherichia coli]; physiological function (alkyladenine DNA glycosylase protects an abasic site on one strand of a DNA duplex from cross-linking with an amine on the opposing strand by binding tightly to the abasic site and sequestering it. AAG protects an abasic site opposite T, the product of its canonical glycosylase reaction, by a factor of about 10fold) [Homo sapiens]
Names used: AAG [Homo sapiens]; AlkA [Escherichia coli]; MPG [Homo sapiens]

Lenz, S.A.P.; Wetmore, S.D. Evaluating the substrate selectivity of alkyladenine DNA glycosylase the synergistic interplay of active site flexibility and water reorganization (2016), Biochemistry, 55, 798-808 .
Organisms: Homo sapiens
Protein: MPG (P29372)
Crystal structure: molecular dynamics simulations show that neutral substrates form a common DNA-protein hydrogen bond, which results in a consistent active site conformation that maximizes pi-pi interactions between the aromatic residues and the nucleobase required for catalysis. The exocyclic amino groups of the natural purines clash with active site residues, which leads to catalytically incompetent DNA-enzyme complexes due to significant reorganization of active site water. Water resides between the A nucleobase and the active site aromatic amino acids required for catalysis, while a shift in the position of the general base (E125) repositions water away from G. The methyl substituents in cationic purine lesions (3-methyladenine and 7-methyladenine) exhibit repulsion with active site residues

Lenz, S.A.P.; Wetmore, S.D. QM/MM study of the reaction catalyzed by alkyladenine DNA glycosylase examination of the substrate specificity of a DNA repair enzyme (2017), J. Phys. Chem. B, 121, 11096-11108 .
Organisms: Homo sapiens
Protein: MPG (P29372)
Crystal structure: quantum mechanis study of alkyladenine DNA glycosylase AAG bound to DNA containing hypoxanthine, guanine or 7-methylguanine. Subtle differences in protein-DNA contacts upon binding different substrates within the flexible AAG active site can significantly affect the deglycosylation reaction. AAG excises hypoxanthine in a concerted mechanism that is facilitated through correct alignment of the E125 general base due to hydrogen bonding with a neighboring aromatic amino acid Y127. Hypoxanthine departure is further stabilized by pi-pi interactions with aromatic amino acids and hydrogen bonds with active site water. Guanine is not excised since the additional exocyclic amino group leads to misalignment of the general base due to disruption of the key E125-Y127 hydrogen bond, the catalytically unfavorable placement of water within the active site, and weakened pi-contacts between aromatic amino acids and the nucleobase. 7-methylguanine does not occupy the same position within the AAG active site as guanine due to steric clashes with the additional N7 methyl group